MNXR160539: phosphoethanolamine transferase c C16 1

Reaction: 1' Phosphoethanolamin lipidIVa (MNXM147659) + 1,2-Diacyl-sn-glycerol (dihexadec-9-enoyl, n-C16:1) (MNXM3774) = lipid IVA (E. coli) (MNXM731760) + Phosphatidylethanolamine (dihexadec-9enoyl, n-C16:1) (MNXM739592)
Not balanced or not checked.
Compounds:
- 1' Phosphoethanolamin lipidIVa (MNXM147659; biggM:enlipidA)
- 1,2-Diacyl-sn-glycerol (dihexadec-9-enoyl, n-C16:1) (MNXM3774; biggM:12dgr161), C35H64O5, charge 0, SMILES CCCCCCC=CCCCCCCCC(=O)OCC(CO)OC(=O)CCCCCCCC=CCCCCCC
- lipid IVA (E. coli) (MNXM731760; chebi:58603), C68H126N2O23P2, charge -4, SMILES CCCCCCCCCCC[C@@H](O)CC(=O)N[C@H]1[C@H](OC[C@H]2O[C@H](OP(=O)([O-])[O-])[C@H](NC(=O)C[C@H](O)CCCCCCCCCCC)[C@@H](OC(=O)C[C@H](O)CCCCCCCCCCC)[C@@H]2O)O[C@H](CO)[C@@H](OP(=O)([O-])[O-])[C@@H]1OC(=O)C[C@H](O)CCCCCCCCCCC
- Phosphatidylethanolamine (dihexadec-9enoyl, n-C16:1) (MNXM739592; biggM:pe161), C37H70NO8P, charge 0, SMILES CCCCCCC=CCCCCCCCC(=O)OCC(COP(=O)([O-])OCC[NH3+])OC(=O)CCCCCCCC=CCCCCCC

The same reaction in each source database:
- BiGG PETNLA161pp (phosphoethanolamine transferase c C16 1): 1,2-Diacyl-sn-glycerol (dihexadec-9-enoyl, n-C16:1) + 1' Phosphoethanolamin lipidIVa C70H132N3O26P3 = Phosphatidylethanolamine (dihexadec-9enoyl, n-C16:1) + 2,3,2'3'-Tetrakis(beta-hydroxymyristoyl)-D-glucosaminyl-1,6-beta-D-glucosamine 1,4'-bisphosphate
